SEED subsystem: SecY2-SecA2 Specialized Transport System

The SecY2-SecA2 locus seems to implement a specialized transport system. In

An accessory sec locus of Streptococcus gordonii is required for export of the surface protein GspB and for normal levels of binding to human platelets

Bensing and Sullam say that it "may constitute a specialized system for the transport of a very large serine-rich repeat protein".

I have tried to map the cluster accurately to the Staph, Lactobacilii, and Pediococcus genomes we currently have.

Identification of a Candidate Streptococcus pneumoniae Core Genome and Regions of Diversity Correlated with Invasive Pneumococcal Disease

Caroline Obert, Jack Sublett, Deepak Kaushal, Ernesto Hinojosa, Theresa Barton, Elaine I. Tuomanen, and Carlos J. Orihuela1

for a description of the locus (see Table 2). Note that the two very small genes Asp4 and Asp5 may exist, but not called, in a number of our genomes. I will try to fill them in and then extend the set of roles.
==============

Mol Microbiol. 2002 May;44(4):1081-94

An accessory sec locus of Streptococcus gordonii is required for export of the surface protein GspB and for normal levels of binding to human platelets.
Bensing BA, Sullam PM.


The translocation of proteins across the bacterial cell membrane is carried out by highly conserved components of the Sec system. Most bacterial species have a single copy of the genes encoding SecA and SecY, which are essential for viability. However, Streptococcus gordonii strain M99 encodes SecA and SecY homologues that are not required for viability or for the translocation of most exported proteins. The genes (secA2 and secY2) reside in a region of the chromosome required for the export of GspB, a 286 kDa cell wall-anchored protein. Loss of GspB surface expression is associated with a significant reduction in the binding of M99 to human platelets, suggesting that it may be an adhesin. Genetic analyses indicate that M99 has a second, canonical SecA homologue that is essential for viability. At least two other Gram-positive species, Streptococcus pneumoniae and Staphylococcus aureus, encode two sets of SecA and SecY homologues. One set is more similar to SecA and SecY of Escherichia coli, whereas the other set is more similar to SecA2 and SecY2 of strain M99. The conserved organization of genes in the secY2-secA2 loci suggests that, in each of these Gram-positive species, SecA2 and SecY2 may constitute a specialized system for the transport of a very large serine-rich repeat protein.

PMID: 12010500

Literature:
An accessory sec locus of Streptococcus gordonii is required for export of the surface protein GspB and for normal levels of binding to human platelets. Bensing BA Molecular microbiology 2002 May, PMID 12010500